Relations of Homo sapiens PHF12 in Comparative Toxicogenomics Database, through Pathway Commons

PHF12 is affected by 17beta-estradiol [PMID 23019147]; Arsenic Trioxide [PMID 21461292]; Delta(9)-tetrahydrocannabinol [PMID 29691375]; FR900359 [PMID 37730182]; N(alpha)-methyl-L-tryptophan [PMID 31054353]; benzo[a]pyrene [PMID 30157460]; benzo[a]pyrene diol epoxide I [PMID 20382639]; butanal [PMID 26079696]; cadmium atom [PMID 35301059]; coumarin [PMID 35688186]; dicrotophos [PMID 28302478]; doxorubicin [PMID 29803840]; formaldehyde [PMID 20655997]; fulvestrant [PMID 31601247]; gold molecular entity [PMID 34973136]; ozone [PMID 35430440]; valproic acid [PMID 28001369, 29154799].